Pathway: AMP biosynthesis via salvage pathway
Organism: Clostridium acetobutylicum (strain ATCC 824 / DSM 792 / JCM 1419 / IAM 19013 / LMG 5710 / NBRC 13948 / NRRL B-527 / VKM B-1787 / 2291 / W)

Class: Purine metabolism

Sub-pathway: AMP from ADP
Step 1 of 1: Adenylate kinase, gene adk (CA_C3112), UniProt Q97EJ9, EC 2.7.4.3
  AMP + ATP = 2 ADP [RHEA:12973]
  Location: Cytoplasm
  Function: Catalyzes the reversible transfer of the terminal phosphate group between ATP and AMP. Plays an important role in cellular energy homeostasis and in adenine nucleotide metabolism.
  Evidence for the pathway: by sequence model

Sub-pathway: AMP from adenine
Step 1 of 1: Adenine phosphoribosyltransferase, gene apt (CA_C2275), UniProt Q97GU0, EC 2.4.2.7
  AMP + diphosphate = 5-phospho-alpha-D-ribose 1-diphosphate + adenine [RHEA:16609]
  Location: Cytoplasm
  Function: Catalyzes a salvage reaction resulting in the formation of AMP, that is energically less costly than de novo synthesis.
  Evidence for the pathway: by sequence model
